# Rv0195 regulon

Organism: Mycobacterium tuberculosis H37Rv
Source: Abasy Atlas

Activated targets (3):
- Rv2700, alanine-rich protein: weak evidence
- Rv0194, multidrug ABC transporter ATPase/permease: weak evidence
- Rv0076c, membrane protein: weak evidence

Repressed targets (1):
- Rv0191, MFS-type transporter: weak evidence

Targets with no stated sign (2):
- Rv3863, alanine-rich protein: weak evidence
- Rv1352, hypothetical protein: weak evidence

Regulator gene: two component transcriptional regulator
